peonidin
Homo sapiens, Comparative Toxicogenomics Database, MeSH C473205

Interactions in context:
- peonidin inhibits the reaction [[PDGFA protein binds to PDGFB protein] which results in increased abundance of Reactive Oxygen Species] (PMID 16921400)
